MNXR102643: phthiocol reductase (NAD)

Reaction: Phthiocol (reduced) (MNXM5900) + NADP(+) (MNXM5) = NADPH (MNXM738702) + Phthiocol (oxidized) (MNXM91274)
Not balanced or not checked.
Compounds:
- Phthiocol (reduced) (MNXM5900; biggM:phthclh2)
- NADP(+) (MNXM5; chebi:58349), C21H25N7O17P3, charge -3, SMILES NC(=O)C1=CC=C[N+]([C@@H]2O[C@H](COP(=O)([O-])OP(=O)([O-])OC[C@H]3O[C@@H](N4C=NC5=C4N=CN=C5N)[C@H](OP(=O)([O-])[O-])[C@@H]3O)[C@@H](O)[C@H]2O)=C1
- NADPH (MNXM738702; chebi:57783), C21H26N7O17P3, charge -4, SMILES NC(=O)C1=CN([C@@H]2O[C@H](COP(=O)([O-])OP(=O)([O-])OC[C@H]3O[C@@H](N4C=NC5=C4N=CN=C5N)[C@H](OP(=O)([O-])[O-])[C@@H]3O)[C@@H](O)[C@H]2O)C=CC1
- Phthiocol (oxidized) (MNXM91274; biggM:phthcl)

The same reaction in each source database:
- BiGG PHTHCLR2: H+ + Nicotinamide adenine dinucleotide phosphate - reduced + Phthiocol (oxidized) = Nicotinamide adenine dinucleotide phosphate + Phthiocol (reduced)
- ModelSEED rxn10850 (phthiocol reductase (NAD); PHTHCLR2): NADP + phthiocol (reduced) = NADPH + 2 H+ + phthiocol (oxidized)
